Homocysteine
Danio rerio, Comparative Toxicogenomics Database, MeSH D006710

Effects on cell and tissue processes:
- [CNR1 protein affects methionine metabolic process] which results in decreased abundance of Homocysteine, in Liver (PMID 26884397)
- [CNR2 protein affects methionine metabolic process] which results in decreased abundance of Homocysteine, in Liver (PMID 26884397)
